EC 2.4.1.4: amylosucrase

Reaction catalysed:
- [(1->4)-alpha-D-glucosyl](n) + sucrose = [(1->4)-alpha-D-glucosyl](n+1) + D-fructose
Other names: sucrose--glucan glucosyltransferase
Comments:
- The glucansucrases transfer a D-glusosyl residue from sucrose to a glucan chain.
- They are classified based on the linkage by which they attach the transferred residue.
- In some cases, in which the enzyme forms more than one linkage type, classification relies on the relative proportion of the linkages that are generated.
- This enzyme extends the glucan chain by an alpha(1->4) linkage.
Class: Transferases (EC 2.-.-.-) > Glycosyltransferases (EC 2.4.-.-) > Hexosyltransferases (EC 2.4.1.-)
Rhea reactions: [(1->4)-alpha-D-glucosyl](n) + sucrose = [(1->4)-alpha-D-glucosyl](n+1) + D-fructose (RHEA:24572)

Swiss-Prot proteins (2 in 2 organisms):
- Neisseria meningitidis: ams (Q84HD6)
- Neisseria polysaccharea: ams (Q9ZEU2)
